References for The NhaB Na+:H+ Antiporter (NhaB) Family (TC 2.A.34)
============================================================

Enomoto, H., T. Unemoto, M. Nishibuchi, E. Padan, and T. Nakamura. (1998). Topological study of the Vibrio alginolyticus Na+/H+ antiporter using gene fusions in Escherichia coli cells. Biochim. Biophys. Acta 1370: 77-86.
Nakamura, T., Y. Fujisaki, H. Enomoto, Y. Nakayama, T. Takabe, N. Yamaguchi, and N. Uozumi. (2001). Residue aspartate-147 from the third transmembrane region of Na+/H+ antiporter NhaB of Vibrio alginolyticus plays a role in its activity. J. Bacteriol. 183: 5762-5767.
Patiño-Ruiz, M., C. Ganea, and O. Călinescu. (2022). Prokaryotic Na/H Exchangers-Transport Mechanism and Essential Residues. Int J Mol Sci 23:.
Patiño-Ruiz, M., C. Ganea, K. Fendler, and O. Călinescu. (2017). Competition is the basis of the transport mechanism of the NhaB Na+/H+ exchanger from Klebsiella pneumoniae. PLoS One 12: e0182293.
Patiño-Ruiz, M., K. Fendler, and O. Călinescu. (2019). Mutation of two key aspartate residues alters stoichiometry of the NhaB Na/H exchanger from Klebsiella pneumoniae. Sci Rep 9: 15390.
Pinner, E., E. Padan, and S. Schuldiner. (1992). Cloning, sequencing and expression of the NhaB gene, encoding a Na+:H+ antiporter in Escherichia coli. J. Biol. Chem. 267: 11064-11068.
Pinner, E., E. Padan, and S. Schuldiner. (1994). Kinetic properties of NhaB, a Na+/H+ antiporter from Escherichia coli. J. Biol. Chem. 269: 26274-26279.
Pinner, E., Y. Kotler, E. Padan, and S. Schuldiner. (1993). Physiological role of nhaB, a specific Na+/H+ antiporter in Escherichia coli. J. Biol. Chem. 268: 1729-1734.
Radchenko, M.V., R. Waditee, S. Oshimi, M. Fukuhara, T. Takabe, and T. Nakamura. (2006). Cloning, functional expression and primary characterization of Vibrio parahaemolyticus K+/H+ antiporter genes in Escherichia coli. Mol. Microbiol. 59: 651-663.
Shimamoto, T., K. Inaba, P. Thelen, T. Ishikawa, E.B. Goldberg, M. Tsuda, and T. Tsuchiya. (1994). The NhaB Na+/H+ antiporter is essential for intracellular pH regulation under alkaline conditions in Escherichia coli. J Biochem 116: 285-290.